Efavirenz Drug Metabolism Action Pathway (SMP0143071)

Organism: Homo sapiens
Category: Drug Action

Compounds and other labels in the diagram
Efavirenz